Organism: Homo sapiens
Source: miRTarBase
Content: experimentally tested microRNA to target interactions; genes are those of the organism named

Weak evidence from HITS-CLIP, PMID 19536157 (6):
- HDGFL3 (HDGF like 3)
- CDC42BPA (CDC42 binding protein kinase alpha)
- TAOK1 (TAO kinase 1)
- GRID1 (glutamate ionotropic receptor delta type subunit 1)
- GTF2A1 (general transcription factor IIA subunit 1)
- PIANP (PILR alpha associated neural protein)

Weak evidence from HITS-CLIP, PMID 21572407 (1):
- ZNF264 (zinc finger protein 264)

Weak evidence from HITS-CLIP, PMID 23313552 (4):
SLCO3A1, SELENOI, UMPS, TNFRSF10B

Weak evidence from HITS-CLIP, PMID 23706177 (1):
CPA4

Weak evidence from HITS-CLIP, PMID 23824327 (10):
RBMS1, DUSP19, GTPBP1, RFT1, KLHL8, SV2C, CASTOR2, NAV1, STX1B, KSR2

Weak evidence from HITS-CLIP, PMID 24906430 (2):
TGFBR2, CLIC6

Weak evidence from HITS-CLIP, PMID 27418678 (2):
- NKAIN1 (sodium/potassium transporting ATPase interacting 1)
- PIAS2 (protein inhibitor of activated STAT 2)

Weak evidence from HITS-CLIP, PMID 28735896 (1):
STON2

Weak evidence from PAR-CLIP, PMID 20371350 (12):
- SEC14L5 (SEC14 like lipid binding 5)
- MAP2K1 (mitogen-activated protein kinase kinase 1)
- RAB6C (RAB6C, member RAS oncogene family)
- RPP25 (ribonuclease P/MRP subunit p25)
- ZNF324B (zinc finger protein 324B)
- SLPI (secretory leukocyte peptidase inhibitor)
- TMEM184A (transmembrane protein 184A)
- TUBB2A (tubulin beta 2A class IIa)
- FHIP1A (FHF complex subunit HOOK interacting protein 1A)
- CMTM4 (CKLF like MARVEL transmembrane domain containing 4)
- GNG5 (G protein subunit gamma 5)
- TRMT9B (tRNA methyltransferase 9B (putative))

Weak evidence from PAR-CLIP, PMID 21572407 (10):
- ABI2 (abl interactor 2)
- CBX4 (chromobox 4)
- DNAL1 (dynein axonemal light chain 1)
- GABPA (GA binding protein transcription factor subunit alpha)
- HDDC2 (HD domain containing 2)
- LHFPL2 (LHFPL tetraspan subfamily member 2)
- RPS3 (ribosomal protein S3)
- RPS6KA3 (ribosomal protein S6 kinase A3)
- SAR1A (secretion associated Ras related GTPase 1A)
- SNX4 (sorting nexin 4)

Weak evidence from PAR-CLIP, PMID 22012620 (5):
BCL7A, GJD3, PALLD, RNF213, TMEM86A

Weak evidence from PAR-CLIP, PMID 22100165 (6):
BACH1, LYSET, PCYOX1, PLXNA2, PRPF4, ZFYVE9

Weak evidence from PAR-CLIP, PMID 23446348 (14):
BGN EFHC1 GLA GPN2 LAPTM4B MAN1A2 MRPL17 PTGR2 SAMD12 TRIM72 VHLL ZNF347 ZNF519 ZNF675

Weak evidence from PAR-CLIP, PMID 23592263 (111):
- NRBP1 (nuclear receptor binding protein 1)
- ADD2 (adducin 2)
- DAZAP2 (DAZ associated protein 2)
- APH1A (aph-1A gamma-secretase subunit)
- PCSK9 (proprotein convertase subtilisin/kexin type 9)
- PPP1R11 (protein phosphatase 1 regulatory inhibitor subunit 11)
- ZNF444 (zinc finger protein 444)
- PRSS16 (serine protease 16)
- PIM2 (Pim-2 proto-oncogene, serine/threonine kinase)
- NID1 (nidogen 1)
- GLI4 (GLI family zinc finger 4)
- ZSWIM4 (zinc finger SWIM-type containing 4)
- CYP2W1 (cytochrome P450 family 2 subfamily W member 1)
- SORCS2 (sortilin related VPS10 domain containing receptor 2)
- BASP1 (brain abundant membrane attached signal protein 1)
- SLC26A9 (solute carrier family 26 member 9)
- TBC1D13 (TBC1 domain family member 13)
- SEPTIN6 (septin 6)
- HMOX1 (heme oxygenase 1)
- ANKRD42 (ankyrin repeat domain 42)
- SHISAL1 (shisa like 1)
- FURIN (furin, paired basic amino acid cleaving enzyme)
- DVL3 (dishevelled segment polarity protein 3)
- LGALS3BP (galectin 3 binding protein)
- GAP43 (growth associated protein 43)
- SURF6 (surfeit 6)
- NRG4 (neuregulin 4)
- ARHGEF6 (Rac/Cdc42 guanine nucleotide exchange factor 6)
- NCBP3 (nuclear cap binding subunit 3)
- RNF141 (ring finger protein 141)
- BNC2 (basonuclin zinc finger protein 2)
- SEPTIN8 (septin 8)
- TNRC6A (trinucleotide repeat containing adaptor 6A)
- RABL2B (RAB, member of RAS oncogene family like 2B)
- ZNF827 (zinc finger protein 827)
- CCL11 (C-C motif chemokine ligand 11)
- SFMBT2 (Scm like with four mbt domains 2)
- REEP5 (receptor accessory protein 5)
- USB1 (U6 snRNA biogenesis phosphodiesterase 1)
- KCTD10 (potassium channel tetramerization domain containing 10)
- SDK1 (sidekick cell adhesion molecule 1)
- G3BP1 (G3BP stress granule assembly factor 1)
- SAMD4B (sterile alpha motif domain containing 4B)
- ZNF70 (zinc finger protein 70)
- FSTL4 (follistatin like 4)
- YWHAZ (tyrosine 3-monooxygenase/tryptophan 5-monooxygenase activation protein zeta)
- MAMLD1 (mastermind like domain containing 1)
- SBK1 (SH3 domain binding kinase 1)
- DLX6 (distal-less homeobox 6)
- ZNF281 (zinc finger protein 281)
- MAP2K7 (mitogen-activated protein kinase kinase 7)
- B4GALNT4 (beta-1,4-N-acetyl-galactosaminyltransferase 4)
- PGM2L1 (phosphoglucomutase 2 like 1)
- MCRIP1 (MAPK regulated corepressor interacting protein 1)
- TSC22D1 (TSC22 domain family member 1)
- PFKFB3 (6-phosphofructo-2-kinase/fructose-2,6-biphosphatase 3)
- AGO2 (argonaute RISC catalytic component 2)
- FOXC1 (forkhead box C1)
- CASKIN1 (CASK interacting protein 1)
- AFF2 (ALF transcription elongation factor 2)
- LDB1 (LIM domain binding 1)
- GBA2 (glucosylceramidase beta 2)
- PTPRB (protein tyrosine phosphatase receptor type B)
- GRSF1 (G-rich RNA sequence binding factor 1)
- SYNGR2 (synaptogyrin 2)
- SNRPD3 (small nuclear ribonucleoprotein D3 polypeptide)
- SPINDOC (spindlin interactor and repressor of chromatin binding)
- YWHAE (tyrosine 3-monooxygenase/tryptophan 5-monooxygenase activation protein epsilon)
- ABHD2 (abhydrolase domain containing 2, acylglycerol lipase)
- AKT3 (AKT serine/threonine kinase 3)
- WDTC1 (WD and tetratricopeptide repeats 1)
- MLXIP (MLX interacting protein)
- SLC29A2 (solute carrier family 29 member 2)
- CNOT6L (CCR4-NOT transcription complex subunit 6 like)
- HACE1 (HECT domain and ankyrin repeat containing E3 ubiquitin protein ligase 1)
- DUSP7 (dual specificity phosphatase 7)
- PRKAR2A (protein kinase cAMP-dependent type II regulatory subunit alpha)
- PDE4A (phosphodiesterase 4A)
- CHRDL1 (chordin like 1)
- MAZ (MYC associated zinc finger protein)
- TLE3 (TLE family member 3, transcriptional corepressor)
- TMEM43 (transmembrane protein 43)
- GIGYF1 (GRB10 interacting GYF protein 1)
- COPS7B (COP9 signalosome subunit 7B)
- GATA6 (GATA binding protein 6)
- HSP90AB1 (heat shock protein 90 alpha family class B member 1)
- ENTPD7 (ectonucleoside triphosphate diphosphohydrolase 7)
- STING1 (stimulator of interferon response cGAMP interactor 1)
- SCD (stearoyl-CoA desaturase)
- B3GNT2 (UDP-GlcNAc:betaGal beta-1,3-N-acetylglucosaminyltransferase 2)
- MIMS1 (mitochondrial inner membrane structural 1)
- PDE4DIP (phosphodiesterase 4D interacting protein)
- SLC25A28 (solute carrier family 25 member 28)
- ZC3H12B (zinc finger CCCH-type containing 12B)
- IGDCC4 (immunoglobulin superfamily DCC subclass member 4)
- RAB5B (RAB5B, member RAS oncogene family)
- IP6K1 (inositol hexakisphosphate kinase 1)
- PSME3 (proteasome activator subunit 3)
- HHIPL1 (HHIP like 1)
- GFRAL (GDNF family receptor alpha like)
- ARHGAP1 (Rho GTPase activating protein 1)
- KLHL38 (kelch like family member 38)
- SIX3 (SIX homeobox 3)
- RABL2A (RAB, member of RAS oncogene family like 2A)
- CTDNEP1 (CTD nuclear envelope phosphatase 1)
- SMKR1 (small lysine rich protein 1)
- NAV2 (neuron navigator 2)
- GLRA3 (glycine receptor alpha 3)
- CDK14 (cyclin dependent kinase 14)
- BICRAL (BICRA like chromatin remodeling complex associated protein)
- TSTD2 (thiosulfate sulfurtransferase like domain containing 2)

Weak evidence from PAR-CLIP, PMID 23708386 (2):
- SH3PXD2B (SH3 and PX domains 2B)
- UCP2 (uncoupling protein 2)

Weak evidence from PAR-CLIP, PMID 24398324 (20):
- ZNF460 (zinc finger protein 460)
- TERB2 (telomere repeat binding bouquet formation protein 2)
- CCDC50 (coiled-coil domain containing 50)
- SRCAP (Snf2 related CREBBP activator protein)
- IKBKG (inhibitor of nuclear factor kappa B kinase regulatory subunit gamma)
- CREB3L2 (cAMP responsive element binding protein 3 like 2)
- TLN2 (talin 2)
- RBPJL (recombination signal binding protein for immunoglobulin kappa J region like)
- CHRM3 (cholinergic receptor muscarinic 3)
- ZNF561 (zinc finger protein 561)
- MAG (myelin associated glycoprotein)
- DNAJB9 (DnaJ heat shock protein family (Hsp40) member B9)
- AOPEP (aminopeptidase O (putative))
- LONRF3 (LON peptidase N-terminal domain and ring finger 3)
- NSD1 (nuclear receptor binding SET domain protein 1)
- BCL9L (BCL9 like)
- HS6ST3 (heparan sulfate 6-O-sulfotransferase 3)
- HOXC6 (homeobox C6)
- EYA3 (EYA transcriptional coactivator and phosphatase 3)
- IGSF9 (immunoglobulin superfamily member 9)

Weak evidence from PAR-CLIP, PMID 26701625 (37):
- ACACA (acetyl-CoA carboxylase alpha)
- ADGRF2P (adhesion G protein-coupled receptor F2, pseudogene)
- AMBRA1 (autophagy and beclin 1 regulator 1)
- ARPP19 (cAMP regulated phosphoprotein 19)
- BCL2L1 (BCL2 like 1)
- CAPNS1 (calpain small subunit 1)
- CBX6 (chromobox 6)
- CLDN4 (claudin 4)
- COL1A1 (collagen type I alpha 1 chain)
- CTXN1 (cortexin 1)
- E2F6 (E2F transcription factor 6)
- EPB41L1 (erythrocyte membrane protein band 4.1 like 1)
- FBXL18 (F-box and leucine rich repeat protein 18)
- GPRC5A (G protein-coupled receptor class C group 5 member A)
- HDGF (heparin binding growth factor)
- HNRNPA0 (heterogeneous nuclear ribonucleoprotein A0)
- IFNLR1 (interferon lambda receptor 1)
- LUZP1 (leucine zipper protein 1)
- NFIX (nuclear factor I X)
- NUDT8 (nudix hydrolase 8)
- P4HB (prolyl 4-hydroxylase subunit beta)
- PALD1 (phosphatase domain containing paladin 1)
- PKM (pyruvate kinase M1/2)
- PLAGL2 (PLAG1 like zinc finger 2)
- PPP2R5D (protein phosphatase 2 regulatory subunit B'delta)
- RALBP1 (ralA binding protein 1)
- RNF187 (ring finger protein 187)
- SELENON (selenoprotein N)
- SENP2 (SUMO specific peptidase 2)
- SEPHS1 (selenophosphate synthetase 1)
- SLC6A17 (solute carrier family 6 member 17)
- SNX11 (sorting nexin 11)
- TGIF2 (TGFB induced factor homeobox 2)
- TM9SF4 (transmembrane 9 superfamily member 4)
- TMEM138 (transmembrane protein 138)
- U2AF2 (U2 small nuclear RNA auxiliary factor 2)
- ZMIZ2 (zinc finger MIZ-type containing 2)

Weak evidence from PAR-CLIP, PMID 27292025 (15):
ARHGEF26, COMT, CYP27B1, DRG1, ERGIC1, FIGN, GDF6, LNPEP, MARVELD1, MICAL2, PDGFB, SIGLEC10, TPRG1L, UNC5CL, VSTM4

microRNA: hsa-miR-6758-5p
